MNXR142700: Biomass for a producing cell line

Reaction: 0.201107511 diphosphate + 29.83030991 ADP + 29.83030991 phosphate = BIOMASS + 0.034040121 UTP + 0.04104106 GTP + 0.038816317 CTP + 0.56773442 L-alanine + 0.540176701 L-leucine + 0.121635409 L-histidine + 0.264077687 L-asparagine + 0.280724784 L-proline + 0.490051817 L-lysine + 0.325620114 L-aspartate + 0.322836037 L-threonine + 0.019934744 Phosphatidylethanolamine + 0.000687405 Phosphatidate(2-) + 0.008543462 Sphingomyelin betaine + 0.407858583 L-valine + 0.013363374 dATP + 0.602623946 glycine + 0.00940217 dGTP + 0.00940217 dCTP + 0.446518685 L-glutamine + 0.013363374 dTTP + 29.87198884 ATP + 0.000589204 Phosphatidylglycerol(1-) + 0.034769644 cholesterol + 0.052046375 Phosphatidylcholine + 0.27833759 L-isoleucine + 0.007266852 1-phosphatidyl-1D-myo-inositol(1-) + 0.002651419 Cardiolipin + 0.006579447 Phosphatidylserine + 0.004332379 Triglyceride + 0.408331149 L-serine + 0.105033017 L-cysteine + 0.133476463 L-methionine + 0.312161549 L-arginine + 0.022380884 Cholesterol ester + 0.383359124 L-glutamate + 0.031823293 L-tryptophan + 0.236049468 L-phenylalanine + 0.165928502 L-tyrosine + 0.025685906 Glycogen, structure 2 (glycogenin-1,6-{7[1,4-Glc], 4[1,4-Glc]}) + 23.40595158 H2O
Not balanced or not checked.
Compounds:
- diphosphate (MNXM11; chebi:33019), HO7P2, charge -3, SMILES [H]OP(=O)([O-])OP(=O)([O-])[O-]
- ADP (MNXM40333; chebi:456216), C10H12N5O10P2, charge -3, SMILES NC1=NC=NC2=C1N=CN2[C@@H]1O[C@H](COP(=O)([O-])OP(=O)([O-])[O-])[C@@H](O)[C@H]1O
- phosphate (MNXM9; chebi:43474), HO4P, charge -2, SMILES [H]OP(=O)([O-])[O-]
- BIOMASS (BIOMASS; mnx:BIOMASS)
- UTP (MNXM1101474; chebi:46398), C9H11N2O15P3, charge -4, SMILES O=C1C=CN([C@@H]2O[C@H](COP(=O)([O-])OP(=O)([O-])OP(=O)([O-])[O-])[C@@H](O)[C@H]2O)C(=O)N1
- GTP (MNXM1103553; chebi:37565), C10H12N5O14P3, charge -4, SMILES NC1=NC2=C(N=CN2[C@@H]2O[C@H](COP(=O)([O-])OP(=O)([O-])OP(=O)([O-])[O-])[C@@H](O)[C@H]2O)C(=O)N1
- CTP (MNXM1103718; chebi:37563), C9H12N3O14P3, charge -4, SMILES NC1=NC(=O)N([C@@H]2O[C@H](COP(=O)([O-])OP(=O)([O-])OP(=O)([O-])[O-])[C@@H](O)[C@H]2O)C=C1
- L-alanine (MNXM1105732; chebi:57972), C3H7NO2, charge 0, SMILES C[C@H]([NH3+])C(=O)[O-]
- L-leucine (MNXM1106761; chebi:57427), C6H13NO2, charge 0, SMILES CC(C)C[C@H]([NH3+])C(=O)[O-]
- L-histidine (MNXM1107769; chebi:57595), C6H9N3O2, charge 0, SMILES [NH3+][C@@H](CC1=CNC=N1)C(=O)[O-]
- L-asparagine (MNXM1107821; chebi:58048), C4H8N2O3, charge 0, SMILES NC(=O)C[C@H]([NH3+])C(=O)[O-]
- L-proline (MNXM114; chebi:60039), C5H9NO2, charge 0, SMILES O=C([O-])[C@@H]1CCC[NH2+]1
- L-lysine (MNXM1364268; chebi:32551), C6H15N2O2, charge 1, SMILES [NH3+]CCCC[C@H]([NH3+])C(=O)[O-]
- L-aspartate (MNXM1364497; chebi:29991), C4H6NO4, charge -1, SMILES [NH3+][C@@H](CC(=O)[O-])C(=O)[O-]
- L-threonine (MNXM142; chebi:57926), C4H9NO3, charge 0, SMILES C[C@@H](O)[C@H]([NH3+])C(=O)[O-]
- Phosphatidylethanolamine (MNXM162287; biggM:pe_cho), C7H12NO8P*2, charge 0, SMILES [*]C(=O)OCC(COP(=O)(O)OCCN)OC([*])=O
- Phosphatidate(2-) (MNXM162299; biggM:pa_cho)
- Sphingomyelin betaine (MNXM162558; biggM:sphmyln_cho)
- L-valine (MNXM199; chebi:57762), C5H11NO2, charge 0, SMILES CC(C)[C@H]([NH3+])C(=O)[O-]
- dATP (MNXM286; chebi:61404), C10H12N5O12P3, charge -4, SMILES NC1=NC=NC2=C1N=CN2[C@H]1C[C@H](O)[C@@H](COP(=O)([O-])OP(=O)([O-])OP(=O)([O-])[O-])O1
- glycine (MNXM29; chebi:57305), C2H5NO2, charge 0, SMILES [NH3+]CC(=O)[O-]
- dGTP (MNXM344; chebi:61429), C10H12N5O13P3, charge -4, SMILES NC1=NC2=C(N=CN2[C@H]2C[C@H](O)[C@@H](COP(=O)([O-])OP(=O)([O-])OP(=O)([O-])[O-])O2)C(=O)N1
- dCTP (MNXM360; chebi:61481), C9H12N3O13P3, charge -4, SMILES NC1=NC(=O)N([C@H]2C[C@H](O)[C@@H](COP(=O)([O-])OP(=O)([O-])OP(=O)([O-])[O-])O2)C=C1
- L-glutamine (MNXM37; chebi:58359), C5H10N2O3, charge 0, SMILES NC(=O)CC[C@H]([NH3+])C(=O)[O-]
- dTTP (MNXM394; chebi:37568), C10H13N2O14P3, charge -4, SMILES CC1=CN([C@H]2C[C@H](O)[C@@H](COP(=O)([O-])OP(=O)([O-])OP(=O)([O-])[O-])O2)C(=O)NC1=O
- ATP (MNXM3; chebi:30616), C10H12N5O13P3, charge -4, SMILES NC1=NC=NC2=C1N=CN2[C@@H]1O[C@H](COP(=O)([O-])OP(=O)([O-])OP(=O)([O-])[O-])[C@@H](O)[C@H]1O
- Phosphatidylglycerol(1-) (MNXM725994; biggM:pglyc_cho), C8H12O10P*2, charge -1, SMILES [*]C(=O)OCC(COP(=O)([O-])OCC(O)CO)OC([*])=O
- cholesterol (MNXM726122; chebi:16113), C27H46O, charge 0, SMILES CC(C)CCC[C@@H](C)[C@H]1CC[C@H]2[C@@H]3CC=C4C[C@@H](O)CC[C@]4(C)[C@H]3CC[C@]12C
- Phosphatidylcholine (MNXM726694; biggM:pchol_cho), C10H18NO8P*2, charge 0, SMILES [*]C(=O)OCC(COP(=O)([O-])OCC[N+](C)(C)C)OC([*])=O
- L-isoleucine (MNXM728337; chebi:58045), C6H13NO2, charge 0, SMILES CC[C@H](C)[C@H]([NH3+])C(=O)[O-]
- 1-phosphatidyl-1D-myo-inositol(1-) (MNXM730338; biggM:pail_cho)
- Cardiolipin (MNXM731151; biggM:clpn_cho), C13H16O17P2*4, charge -2, SMILES [*]C(=O)OC[C@H](COP(=O)([O-])OCC(O)COP(=O)([O-])OC[C@@H](COC([*])=O)OC([*])=O)OC([*])=O
- Phosphatidylserine (MNXM732666; biggM:ps_cho), C8H11NO10P*2, charge -1, SMILES [*]C(=O)OCC(COP(=O)([O-])OC[C@H](N)C(=O)O)OC([*])=O
- Triglyceride (MNXM732997; biggM:tag_cho), C6H5O6*3, charge 0, SMILES [*]C(=O)OCC(COC([*])=O)OC([*])=O
- L-serine (MNXM737787; chebi:33384), C3H7NO3, charge 0, SMILES [NH3+][C@@H](CO)C(=O)[O-]
- L-cysteine (MNXM738068; chebi:35235), C3H7NO2S, charge 0, SMILES [NH3+][C@@H](CS)C(=O)[O-]
- L-methionine (MNXM738804; chebi:57844), C5H11NO2S, charge 0, SMILES CSCC[C@H]([NH3+])C(=O)[O-]
- L-arginine (MNXM739527; chebi:32682), C6H15N4O2, charge 1, SMILES NC(=[NH2+])NCCC[C@H]([NH3+])C(=O)[O-]
- Cholesterol ester (MNXM740185; biggM:xolest_cho), C28H45O2*, charge 0, SMILES [*]C(=O)O[C@H]1CC[C@@]2(C)C(=CC[C@H]3[C@@H]4CC[C@H]([C@H](C)CCCC(C)C)[C@@]4(C)CC[C@@H]32)C1
- L-glutamate (MNXM741173; chebi:29985), C5H8NO4, charge -1, SMILES [NH3+][C@@H](CCC(=O)[O-])C(=O)[O-]
- L-tryptophan (MNXM741553; chebi:57912), C11H12N2O2, charge 0, SMILES [NH3+][C@@H](CC1=CNC2=C1C=CC=C2)C(=O)[O-]
- L-phenylalanine (MNXM741664; chebi:58095), C9H11NO2, charge 0, SMILES [NH3+][C@@H](CC1=CC=CC=C1)C(=O)[O-]
- L-tyrosine (MNXM76; chebi:58315), C9H11NO3, charge 0, SMILES [NH3+][C@@H](CC1=CC=C(O)C=C1)C(=O)[O-]
- Glycogen, structure 2 (glycogenin-1,6-{7[1,4-Glc], 4[1,4-Glc]}) (MNXM8681; biggM:glygn2)
- H2O (WATER; mnx:WATER), H2O, charge 0, SMILES [H]O[H]

The same reaction in each source database:
- BiGG BIOMASS_cho_producing (Biomass for a producing cell line): 29.83030991 ADP C10H12N5O10P2 + 29.83030991 H+ + 29.83030991 Phosphate + 0.201107511 Diphosphate = BIOMASS + 0.56773442 L-Alanine + 0.312161549 L-Arginine + 0.264077687 L-Asparagine + 0.325620114 L-Aspartate + 29.87198884 ATP C10H12N5O13P3 + 0.038816317 CTP C9H12N3O14P3 + 0.105033017 L-Cysteine + 0.013363374 DATP C10H12N5O12P3 + 0.00940217 DCTP C9H12N3O13P3 + 0.00940217 DGTP C10H12N5O13P3 + 0.013363374 DTTP C10H13N2O14P3 + 0.446518685 L-Glutamine + 0.383359124 L-Glutamate + 0.602623946 Glycine + 0.04104106 GTP C10H12N5O14P3 + 23.40595158 H2O H2O + 0.121635409 L-Histidine + 0.27833759 L-Isoleucine + 0.540176701 L-Leucine + 0.490051817 L-Lysine + 0.133476463 L-Methionine + 0.236049468 L-Phenylalanine + 0.280724784 L-Proline + 0.408331149 L-Serine + 0.322836037 L-Threonine + 0.031823293 L-Tryptophan + 0.165928502 L-Tyrosine + 0.034040121 UTP C9H11N2O15P3 + 0.407858583 L-Valine + 0.034769644 Chsterol c + 0.025685906 Glycogen, structure 2 (glycogenin-1,6-{7[1,4-Glc], 4[1,4-Glc]}) + 0.002651419 Cardiolipin + 0.000687405 Phosphatidate(2-) + 0.007266852 1-phosphatidyl-1D-myo-inositol(1-) + 0.052046375 Phosphatidylcholine + 0.019934744 Phosphatidylethanolamine + 0.000589204 Phosphatidylglycerol(1-) + 0.006579447 Phosphatidylserine + 0.008543462 Sphingomyelin betaine + 0.004332379 Triglyceride + 0.022380884 Cholesterol ester
